Organism: Homo sapiens

Complexes listed under this subunit:
- COMMD7, COMMD5, COMMD9, [this subunit] [PDB; PDB:8esd]

Subunit: COMMD10